Regulon: PdxR regulon
Species: Clostridium nexile DSM 1787
Database: RegPrecise 3
Biological process: Pyridoxine biosynthesis
Effector: Pyridoxal-5-phosphate
Regulator family: GntR/MocR
Regulator locus tag: CLONEX_00239
Regulog: PdxR - Clostridia-3
Regulator type: Transcription factor
Size: 2 genes in 1 operons
Method: comparative genomics reconstruction; positions are relative to the first gene's start codon

Regulated operons:
Operon pdxU-pdxU
  Site: AACTGGACT-(15)-AACTGGTAT-(8)-ATACCAGAA at -97 (score 9.4)
  pdxU (CLONEX_02290): Substrate-specific component PdxU of predicted pyridoxin-related ECF transporter
  pdxU (CLONEX_02289): Substrate-specific component PdxU of predicted pyridoxin-related ECF transporter
